Organism: Homo sapiens
Type: enzyme
General function: Involved in acetyltransferase activity
Domains: Acetyltransf_2 (PF00797)

Reactions
Acetyl-CoA+an arylamine = Coenzyme A+an N-acetylarylamine (experimental data)
Paraxanthine = 5-Acetylamino-6-formylamino-3-methyluracil (experimental data; R07940)
reaction R08036 (experimental data)
reaction R08248 (experimental data)
reaction R08250 (experimental data)

Associated metabolites
Aniline; 3-Aminosalicylic acid

Gene Ontology
Function: catalytic activity; transferase activity; transferase activity, transferring acyl groups; transferase activity, transferring acyl groups other than amino-acyl groups; acyltransferase activity; acetyltransferase activity
Process: metabolic process

Protein: Arylamine N-acetyltransferase 2 (gene NAT2, UniProt A4Z7V0, HMDBP09144, locus 8p22)